(3Z)-Phytochromobilin
KEGG compound C05913

Properties:
* Formula: C33H36N4O6
* Exact mass: 584.2635
* Mol weight: 584.66

Reactions:
* (3Z)-Phytochromobilin + 2 Oxidized ferredoxin <=> Biliverdin + 2 Reduced ferredoxin (R03678, EC 1.3.7.4)
* (3Z)-Phycocyanobilin + Acceptor <=> (3Z)-Phytochromobilin + Reduced acceptor + 2 H+ (R05040)

Pathways:
* Porphyrin metabolism (map00860)
* Biosynthesis of secondary metabolites (map01110)

Cross-references:
* PubChem: 8201
* ChEBI: 15619
* J-GLOBAL: J654.602A
